Possible Homo sapiens genes, matched automatically to the figure's text: KEAP1, LAP, SMAD2, SMAD3, SMAD4

Caption: The mechanism of protective effect of Herpetospermum pedunculosum seeds on liver. (A) NF-κB signaling pathway; (B) TGF-β signaling pathway; (C) Keap1-Nrf2 signaling pathway
Paper: Traditional utilization, botany, phytochemistry, pharmacology, pharmaceutical analysis, processing and application of the seeds of Herpetospermum pedunculosum (Ser.) C.B. Clarke: a comprehensive review. Zhixia Jiang, et al. Front Pharmacol. 2024;15(NA). PMC11694147, F7
Pathway figure: Mechanism of protective effect of Herpetospermum pedunculosum seeds on liver
